Tbc1d10c (MGI:MGI:1922072)
GO-CAM causal activity model. Organism: Mus musculus.

Annotated activities:
- Tbc1d10c acts causally upstream of or within negative regulation of ERK1 and ERK2 cascade [PMID 23109291]
- Tbc1d10c acts causally upstream of or within negative regulation of B cell activation [PMID 23109291]
- Tbc1d10c acts causally upstream of or within negative regulation of ERK1 and ERK2 cascade (occurs in B cell) [PMID 23109291]
- Tbc1d10c acts causally upstream of or within negative regulation of calcineurin-NFAT signaling cascade (occurs in T cell) [PMID 23109291]
- Tbc1d10c acts causally upstream of or within negative regulation of B cell activation (occurs in B cell) [PMID 23109291]
- Tbc1d10c acts causally upstream of or within negative regulation of calcineurin-NFAT signaling cascade (occurs in B cell) [PMID 23109291]
- Tbc1d10c acts causally upstream of or within negative regulation of ERK1 and ERK2 cascade (occurs in T cell) [PMID 23109291]